arctiin
Mus musculus, Comparative Toxicogenomics Database, MeSH C077992

Interactions in context:
- arctiin inhibits the reaction [Lipopolysaccharides results in increased phosphorylation of CHUK protein] (PMID 21048310)
- arctiin inhibits the reaction [Lipopolysaccharides results in increased phosphorylation of MAPK1 protein] (PMID 21048310)
- arctiin inhibits the reaction [Lipopolysaccharides results in increased phosphorylation of MAPK3 protein] (PMID 21048310)
- arctiin inhibits the reaction [Lipopolysaccharides results in increased phosphorylation of MAPK8 protein] (PMID 21048310)
- arctiin inhibits the reaction [Lipopolysaccharides results in increased phosphorylation of NFKBIA protein] (PMID 21048310)
- arctiin inhibits the reaction [Lipopolysaccharides results in increased expression of NOS2 protein] (PMID 21048310)
- arctiin inhibits the reaction [Lipopolysaccharides results in increased expression of PTGS2 protein] (PMID 21048310)

Effects on cell and tissue processes:
- arctiin inhibits the reaction [Lipopolysaccharides results in increased NF-kappaB binding], in Macrophages (PMID 21048310)
- arctiin inhibits the reaction [Lipopolysaccharides results in increased positive regulation of nitric oxide biosynthetic process], in Macrophages (PMID 21048310)
